EC 2.4.1.245: alpha,alpha-trehalose synthase

Reaction catalysed:
- an NDP-alpha-D-glucose + D-glucose = alpha,alpha-trehalose + a ribonucleoside 5'-diphosphate + H(+)
Other names: trehalose synthase; trehalose synthetase
Comments:
- The enzyme-catalyzed reaction is reversible.
- In the reverse direction to that shown above, the enzyme is specific for alpha,alpha-trehalose as substrate, as it cannot use alpha- or beta-paranitrophenyl glucosides, maltose, sucrose, lactose or cellobiose.
- While the enzymes from the thermophilic bacterium Rubrobacter xylanophilus and the hyperthermophilic archaeon Pyrococcus horikoshii can use ADP-, UDP- and GDP-alpha-D-glucose to the same extent, that from the hyperthermophilic archaeon Thermococcus litoralis has a marked preference for ADP-alpha-D-glucose and that from the hyperthermophilic archaeon Thermoproteus tenax has a marked preference for UDP-alpha-D-glucose.
- Formerly EC 2.4.1.n1.
Class: Transferases (EC 2.-.-.-) > Glycosyltransferases (EC 2.4.-.-) > Hexosyltransferases (EC 2.4.1.-)
Rhea reactions: ADP-alpha-D-glucose + D-glucose = alpha,alpha-trehalose + ADP + H(+) (RHEA:25408); an NDP-alpha-D-glucose + D-glucose = alpha,alpha-trehalose + a ribonucleoside 5'-diphosphate + H(+) (RHEA:47416)
Cofactors recorded on its proteins: Mg(2+) (4)

Swiss-Prot proteins (4 in 4 organisms):
- Pyrococcus furiosus (strain ATCC 43587 / DSM 3638 / JCM 8422 / Vc1): treT (Q9HH00)
- Pyrococcus horikoshii (strain ATCC 700860 / DSM 12428 / JCM 9974 / NBRC 100139 / OT-3): treT (O58762)
- Rubrobacter xylanophilus (strain DSM 9941 / JCM 11954 / NBRC 16129 / PRD-1): treT (Q1ARU5)
- Thermococcus litoralis (strain ATCC 51850 / DSM 5473 / JCM 8560 / NS-C): treT (Q7LYW5)
